Disopyramide
Canis lupus familiaris, Comparative Toxicogenomics Database, MeSH D004206

Effects on cell and tissue processes:
- Disopyramide metabolite results in increased regulation of blood pressure, in Cardiovascular System (PMID 1579041)
- Disopyramide results in decreased regulation of blood pressure, in Arteries (PMID 2457760)
- Disopyramide results in increased regulation of blood pressure, in Cardiovascular System (PMID 1579041)
- Chloralose inhibits the reaction [Disopyramide metabolite results in increased regulation of heart rate], in Heart (PMID 1579041)
- Disopyramide metabolite results in increased regulation of heart rate, in Heart (PMID 1579041)
- Disopyramide results in increased regulation of heart rate, in Heart (PMID 1579041)
